Curated chemical-gene interactions, Comparative Toxicogenomics Database
Organism: Mus musculus

The compound results in decreased expression of protein:
- Gja1 (PMID 30668803)

The compound results in decreased localization of protein:
- Gja1 (PMID 30668803)

Effects on cell and tissue processes:
- 2-(2-amino-3-methoxyphenyl)-4H-1-benzopyran-4-one inhibits the reaction [the compound results in decreased gap junction channel activity], in Leydig Cells (PMID 30668803)
- the compound results in decreased gap junction channel activity, in Leydig Cells (PMID 30668803)
- calphostin C inhibits the reaction [the compound results in decreased gap junction channel activity], in Leydig Cells (PMID 30668803)

Compound: 9-methylanthracene (MeSH C046962)
